Reaction: S-Adenosyl-L-methionine + Hexacarboxyporphyrinogen III <-> S-Adenosyl-L-homocysteine + Methylated hexacarboxyporphyrinogen III (SABIO-RK)

Pseudomonas denitrificans: uroporphyrinogen-III C-methyltransferase (EC 2.1.1.107). Source: Purification and characterization of S-adenosyl-L-methionine: uroporphyrinogen III methyltransferase from Pseudomonas denitrificans (PMID 2546914).
  - Hexacarboxyporphyrinogen III + S-Adenosyl-L-methionine => S-Adenosyl-L-homocysteine + Methylated hexacarboxyporphyrinogen III; rate law Michaelis-Menten; recombinant; 30 °C; Km(Hexacarboxyporphyrinogen III) 4.7e-06 M, concentration(S-Adenosyl-L-methionine) 5e-05 M, Vmax 1.361e-08 mol s^-1 g^-1, concentration(Hexacarboxyporphyrinogen III) 5e-07 to 5e-05 M